DIMT1 (DIM1 dimethyladenosine transferase 1-like (S. cerevisiae))
Signalling relations curated in SPIKE. Organism: Homo sapiens.

- Interacts with: MED29 (Y2H) [PMID 17145710]; MAGED1 (Y2H) [PMID 17145710, 17353931]